Organism: Homo sapiens
Source: OmniPath curated transcription factor targets

Targets, with the resources that list them (52):
- A2ML1 (alpha-2-macroglobulin like 1): ENCODE-distal
- ASCL1 (achaete-scute family bHLH transcription factor 1): ENCODE-distal
- BCLAF1 (BCL2 associated transcription factor 1): ENCODE-distal
- BLNK (B cell linker): ENCODE-distal
- BUB1B (BUB1 mitotic checkpoint serine/threonine kinase B): CollecTRI, DoRothEA, ExTRI, GEREDB, TRRUST; PMID 17478512
- CAPS (calcyphosine): ENCODE-distal
- CCNK (cyclin K): ENCODE-distal
- CCR10 (C-C motif chemokine receptor 10): ENCODE-distal
- CSF2 (colony stimulating factor 2): ENCODE-distal
- DEGS2 (delta 4-desaturase, sphingolipid 2): ENCODE-distal
- DMRT2 (doublesex and mab-3 related transcription factor 2): ENCODE-distal
- ENTPD1 (ectonucleoside triphosphate diphosphohydrolase 1): ENCODE-distal
- ESCO2 (establishment of sister chromatid cohesion N-acetyltransferase 2): CollecTRI, DoRothEA, DoRothEA-A, HOCOMOCO, HTRI, HTRIdb, JASPAR, TRRUST; PMID 20116366
- ETFB (electron transfer flavoprotein subunit beta): ENCODE-distal
- EVL (Enah/Vasp-like): ENCODE-distal
- FUT3 (fucosyltransferase 3 (Lewis blood group)): ENCODE-distal
- FXYD3 (FXYD domain containing ion transport regulator 3): ENCODE-distal
- GAS7 (growth arrest specific 7): DoRothEA, ENCODE-distal, ReMap
- GJB3 (gap junction protein beta 3): ENCODE-distal
- GJB4 (gap junction protein beta 4): ENCODE-distal
- GSC (goosecoid homeobox): ENCODE-distal
- INHBB (inhibin subunit beta B): ENCODE-distal
- IRX4 (iroquois homeobox 4): ENCODE-distal
- KRT80 (keratin 80): ENCODE-distal
- KRTDAP (keratinocyte differentiation associated protein): ENCODE-distal
- LGALS7B (galectin 7B): ENCODE-distal
- LTB4R2 (leukotriene B4 receptor 2): ENCODE-distal
- PCYT1A (phosphate cytidylyltransferase 1A, choline): CollecTRI, DoRothEA, TRRUST; PMID 14702349
- PIK3AP1 (phosphoinositide-3-kinase adaptor protein 1): ENCODE-distal
- PLCG2 (phospholipase C gamma 2): DoRothEA, ENCODE-distal, ReMap
- PRR15L (proline rich 15 like): ENCODE-distal
- PTHLH (parathyroid hormone like hormone): ENCODE-distal
- RNASE7 (ribonuclease A family member 7): ENCODE-distal
- SBSN (suprabasin): ENCODE-distal
- SDR42E1 (short chain dehydrogenase/reductase family 42E, member 1): ENCODE-distal
- SERPINB13 (serpin family B member 13): ENCODE-distal
- SERPINB2 (serpin family B member 2): ENCODE-distal
- SERPINB3 (serpin family B member 3): ENCODE-distal
- SERPINB5 (serpin family B member 5): ENCODE-distal
- SERPINB7 (serpin family B member 7): ENCODE-distal
- SHD (Src homology 2 domain containing transforming protein D): ENCODE-distal
- SULT2B1 (sulfotransferase family 2B member 1): DoRothEA, ENCODE-distal, ReMap
- TALDO1 (transaldolase 1): CollecTRI, DoRothEA, ExTRI, JASPAR, TRRUST; PMID 14702349
- TCP1 (t-complex 1): CollecTRI, ExTRI, GEREDB, GOA, SIGNOR; PMID 10893243
- TFCP2L1 (transcription factor CP2 like 1): ENCODE-distal
- TGM1 (transglutaminase 1): ENCODE-distal
- TNFRSF17 (TNF receptor superfamily member 17): ENCODE-distal
- TRAF3 (TNF receptor associated factor 3): ENCODE-distal
- UPK1B (uroplakin 1B): ENCODE-distal
- VAMP7 (vesicle associated membrane protein 7): CollecTRI, DoRothEA, HOCOMOCO, HTRI, HTRIdb; PMID 14672948
- ZC3H7A (zinc finger CCCH-type containing 7A): ENCODE-distal
- ZCCHC7 (zinc finger CCHC-type containing 7): ENCODE-distal

Transcription factor: ZNF143 (zinc finger protein 143)
